# Captamine hydrochloride (USAN)
KEGG drug D03376

[Properties]
- Formula: C4H11NS. HCl
- Exact mass: 141.0379
- Mol weight: 141.66

[Efficacy]
- Depigmentor

[Cross-references]
- CAS: 13242-44-9
- PubChem: 17397523
- LigandBox: D03376
- NIKKAJI: J220.416I
